TREM2: pathway-derived functional interactions
Reactome functional interaction network. Organism: Homo sapiens.

TREM2 acts on [catalysis] BTK, GRAP2, GRB2, LAT, LCP2, PLCG1, PLCG2, SHC1, SOS1, VAV2, VAV3.
TREM2 is acted on by [catalysis, same complex, shared input] FYN, LCK.
TREM2 is functionally linked, without direction, to [same complex, shared input] PIK3CA, PIK3CB, PIK3R1, PIK3R2, SEMA6D, SYK, TYROBP.
TREM2 is functionally linked, without direction, to [same complex] PLXNA1.